EC 1.1.3.4: glucose oxidase

Other names: beta-D-glucose:oxygen 1-oxido-reductase; D-glucose-1-oxidase; glucose aerodehydrogenase; glucose oxyhydrase; GOD
Class: Oxidoreductases (EC 1.-.-.-) > Acting on the CH-OH group of donors (EC 1.1.-.-) > With oxygen as acceptor (EC 1.1.3.-)
Reaction catalysed:
- beta-D-glucose + O2 = D-glucono-1,5-lactone + H2O2
Rhea reactions: beta-D-glucose + O2 = D-glucono-1,5-lactone + H2O2 (RHEA:11428)
Cofactors recorded on its proteins: FAD (8)

Swiss-Prot proteins (8 in 7 organisms):
- Aspergillus carbonarius (strain ITEM 5010): ASPCADRAFT_208051 (A0A1R3RM75)
- Aspergillus niger: gox (P13006)
- Penicillium amagasakiense: P81156
- Penicillium chrysogenum (Penicillium notatum): GOD (K9L4P7)
- Penicillium expansum (Blue mold rot fungus): gox1 (A0A0A2JC26), gox1 (A0A0A2K2F6)
- Talaromyces flavus: GOX (Q92452)
- Talaromyces variabilis (Penicillium variabile): gox (Q70FC9)
